B4GALT2: pathway-derived functional interactions
Reactome functional interaction network. Organism: Homo sapiens.

- B4GALT2 acts on [catalysis] ACAN, FMOD, KERA, LUM, OGN, OMD, PRELP.